ZNF496 (zinc finger protein 496)
Signalling relations curated in SPIKE. Organism: Homo sapiens.

Interacts with: ZNF446 (Y2H) [PMID 17145710]; ARR3 (IP) [PMID 16189514]